Pathway figure: Hippo signaling pathway in leukemia: function, interaction, and carcinogenesis
Paper: The Hippo signaling pathway in leukemia: function, interaction, and carcinogenesis. Negar Noorbakhsh, et al. Cancer Cell Int. 2021;21:705. PMC8710012, F1
Automatic matches of the figure's words to Homo sapiens gene names (unchecked): MST1, LATS1, LATS2, SAV1, MYC, DKK1, AREG, GATA3, TGFB2, CCND1

Caption: The core of the Hippo pathway. Multiple upstream signals regulate phosphorylation when the Hippo signaling pathway is activated, and MST1/2 kinases and SAV1 form a complex to phosphorylate and activate LATS1/2. YAP/TAZ proteins, two important downstream effectors of the Hippo pathway, are phosphorylated by LATS1/2 kinases. Phosphorylation of YAP/TAZ triggers the recruitment of 14-3-3 proteins, which promote cytoplasmic retention or proteolytic destruction. YAP/TAZ is not phosphorylated, localizes to the nucleus, forms a complex with transcription factor TEADs, and controls genes needed for endothelial cell proliferation, migration, and survival when the Hippo signaling pathway is turned off. LATS1/2 large tumor suppressor kinase; MST1/2 mammalian ste20-like kinase; SAV1 scaffold protein salvador; TAZ transcriptional co-activator with PDZ-binding motif; TEAD TEA domain family member; YAP Yes-associated protein
